Pathway figure: Conceptual model of general lifestyle effects, salient CHD pathogenetic pathways and CHD hallmarks
Paper: How do high glycemic load diets influence coronary heart disease?. Marc J Mathews, et al. Nutr Metab (Lond). 2015;12:6. PMC4359552, F1
Candidate Homo sapiens genes, from OCR of the figure and alias matching: BDNF, NES, TNF, NLRP3, MIF, TF, VCAM1, ACE, MPO, IGF1

Caption: Conceptual model of general lifestyle effects, salient CHD pathogenetic pathways and CHD hallmarks. The affective pathway of pharmacotherapeutics, blue boxes, is shown in Figure 1, and salient serological biomarkers are indicated by the icon. The blunted blue arrows denote antagonise or inhibit and pointed blue arrows denote up-regulate or facilitate. HDL denotes high-density lipoprotein; LDL, low-density lipoprotein; oxLDL, oxidised LDL; FFA, free fatty acids; TMAO, an oxidation product of trimethylamine (TMA); NLRP3, Inflammasome responsible for activation of inflammatory processes as well as epithelial cell regeneration and microflora; Hs, homocysteine; IGF-1, insulin-like growth factor-1; TNF-α , tumour necrosis factor-α; IL, interleukin; NO, nitric oxide; NO-NSAIDs, combinational NO-non-steroidal anti-inflammatory drug; SSRI, serotonin reuptake inhibitors; ROS, reactive oxygen species; NFκβ, nuclear factor-κβ; SMC, smooth muscle cell; HbA1c, glycosylated haemoglobin A1c; P. gingivalis, Porphyromonas gingivalis; vWF, von Willebrand factor; PDGF, platelet-derived growth factor; MIF, macrophage migration inhibitory factor; SCD-40, recombinant human sCD40 ligand; MPO, myeloperoxidase; MMP, matrix metalloproteinase; VCAM, vascular cell adhesion molecule; ICAM, intracellular adhesion molecule; CRP, C-reactive protein; PAI, plasminogen activator inhibitor; TF, tissue factor, MCP, monocyte chemoattractant protein; BDNF, brain-derived neurotrophic factor; PI3K, phosphatidylinositol 3-kinase; MAPK, mitogen-activated protein (MAP) kinase; RANKL, receptor activator of nuclear factor kappa-beta ligand; OPG, osteoprotegerin; GCF, gingival crevicular fluid; D-dimer, fibrin degradation product D; BNP, B-type natriuretic peptide; ACE, angiotensin-converting-enzyme; COX, cyclooxygenase; β-blocker, beta-adrenergic antagonists.
